Reaction: Carbenicillin methyl ester (MNXM167376) + H2O (WATER) = Substituted beta-amino acid (MNXM740674)
Not balanced or not checked.
Compounds:
- Carbenicillin methyl ester (MNXM167376; sabiorkM:26432)
- H2O (WATER; mnx:WATER), H2O, charge 0, SMILES [H]O[H]
- Substituted beta-amino acid (MNXM740674; sabiorkM:6865)

The same reaction in each source database:
- SABIO-RK: H2O + Carbenicillin methyl ester = Substituted beta-amino acid

Names: beta-lactamase
EC numbers: 3.5.2.6 (beta-lactamase)
Source identifiers: SABIO-RK 11351
MetaNetX MNXR130436
